Possible Homo sapiens genes, matched automatically to the figure's text: ACE, MME, ACE2, CTSA, NLN, CPA3, AGTR2, PRCP, AGT, REN, AGTR1, CTSG, CTSO, PREP

Caption: KEGG pathway map representation of the renin–angiotensin system signaling pathway. Adapted from KEGG pathway database with permission from the Kanehisa laboratory. This KEGG pathway analysis highlights renin–angiotensin system signaling pathways as pivotal in kidney stones progression, reflecting aspartame’s modulation of vasoconstriction, inflammation, ROS generation and sodium retention within renal tissue
Paper: Analysis of toxicity and mechanisms of aspartame in kidney stones with network toxicology and molecular docking strategy. Kailiang Xu, et al. Sci Rep. 2025;15(NA). PMC12749232, F5
Pathway figure: KEGG pathway map representation of the renin–angiotensin system signaling pathway
